Type: synthetic organic

Targets:
1. 5-HT2A receptor [Htr2a] (agonist, full agonist; pKi 7.1; rat; PMID 8114677)
2. 5-HT2A receptor [HTR2A] (agonist, full agonist; pKi 6.6; human; PMID 8114677)

Ligand: N-1-isopropyltryptamine